Regulator: NKX2-4 (NK2 homeobox 4)
Species: Homo sapiens
Database: CollecTRI2
Regulator class: DNA-binding transcription factor
Content: signed links from curated resources and from text mining of abstracts (ExTRI2); counts in brackets are statements of an increase or a decrease

Repressed targets (2):
- CLPTM1L (CLPTM1 like): ExTRI2; PMID 36459980
- TERT (telomerase reverse transcriptase): ExTRI2; PMID 36459980
